Regulon: His_leader regulon
Species: Yersinia pestis KIM
Database: RegPrecise 3
Biological process: Histidine biosynthesis
Regulator family: RF00514
Regulog: His_leader - Enterobacteriales
Regulator type: RNA regulatory element
Size: 5 genes in 1 operons
Method: comparative genomics reconstruction; positions are relative to the first gene's start codon

Regulated operons:
- hisG-hisD-hisC-hisB-hisH. Element: CATCACCACCATCAT... at -306 (score 112.8). Genes: hisG (y2620): ATP phosphoribosyltransferase (EC 2.4.2.17); hisD (y2621): Histidinol dehydrogenase (EC 1.1.1.23); hisC (y2622): Histidinol-phosphate aminotransferase (EC 2.6.1.9); hisB (y2623): Histidinol-phosphatase (EC 3.1.3.15) / Imidazoleglycerol-phosphate dehydratase (EC 4.2.1.19); hisH (y2625): Imidazole glycerol phosphate synthase amidotransferase subunit (EC 2.4.2.-).
